Organism: Escherichia coli K-12 MG1655
Source: sRNATarBase 3

Repressed targets (1):
- ibsE, toxic peptide IbsE: mRNA target

Small RNA: sibE
Regulator gene: ncRNA
